# IclR family transcriptional regulator, acetate operon repressor
KEGG ortholog K13641
Symbol: iclR

Functional classification
* KEGG Orthology (KO) > Brite Hierarchies > Protein families: genetic information processing > Transcription factors
* Transcription factors > Prokaryotic type > Helix-turn-helix > IclR family

Genes in model organisms
* Escherichia coli K-12 MG1655: iclR
* Pseudomonas aeruginosa PAO1: PA0236

Cross-references
* COG: COG1414

References
* Sunnarborg A et al. Regulation of the glyoxylate bypass operon: cloning and characterization of iclR. J Bacteriol 172:2642-9 (1990) PMID:2185227
